CALCRL-RAMP2 complex
Homo sapiens, CORUM

The results demonstrate that RAMP2 and RAMP3 and not only RAMP1 can promote the full maturation of CRLR, leading to its terminal glycosylation, and only the fully processed receptors were found to bind AM (adrenomedullin) and CGRP (calcitonin gene-related peptide).

Synonyms: CRLR-RAMP2 complex
Functions: plasma membrane; G protein-coupled receptor signaling pathway
Cell line: HEK 293T cells
Purification: coimmunoprecipitation
Reference: PMID 11387328

Subunits (2):
- CALCRL (calcitonin receptor like receptor): Calcitonin gene-related peptide type 1 receptor
- RAMP2 (receptor activity modifying protein 2): Receptor activity-modifying protein 2
